nfkb2 (ZFIN:ZDB-GENE-030131-6701)
Organism: Danio rerio
Type: Gene Ontology causal activity model

Annotated activities:
- nfkb2 acts causally upstream of or within cholesterol homeostasis [PMID 30091016]
- nfkb2 acts causally upstream of or within angiogenesis [PMID 27913726]